MNXR102798: PI4PLC 18 0 18 2

Reaction: 1D-myo-inositol 1,4-bisphosphate (MNXM1103941) + Dag hs 18 0 18 2 (MNXM146137) = Pail4p hs 18 0 18 2 (MNXM147572) + H2O (WATER)
Not balanced or not checked.
Compounds:
- 1D-myo-inositol 1,4-bisphosphate (MNXM1103941; chebi:58282), C6H10O12P2, charge -4, SMILES O=P([O-])([O-])O[C@H]1[C@H](O)[C@@H](O)[C@H](OP(=O)([O-])[O-])[C@@H](O)[C@H]1O
- Dag hs 18 0 18 2 (MNXM146137; biggM:dag_hs_18_0_18_2)
- Pail4p hs 18 0 18 2 (MNXM147572; biggM:pail4p_hs_18_0_18_2)
- H2O (WATER; mnx:WATER), H2O, charge 0, SMILES [H]O[H]

The same reaction in each source database:
- BiGG PI4PLC_18_0_18_2 (PI4PLC 18 0 18 2): H+ + 1D-myo-Inositol 1,4-bisphosphate + Dag hs 18 0 18 2[c] = H2O H2O + Pail4p hs 18 0 18 2[c]
